Caption: Summary of exosomal microRNAs linking female infertility and cardiovascular disease. Exosomal miRNAs (miR-21, miR-126, miR-155, miR-185, miR-215) mediate shared molecular pathways including inflammation, angiogenesis, endothelial and hormonal dysfunction, metabolic imbalance, and vascular abnormalities, forming a mechanistic bridge between cardiovascular and reproductive disorders and offering translational potential as biomarkers and therapeutic targets
Paper: What role do miRNAs play in the injured heart of the infertile female?. Amir Hossein Mohammadi, et al. Biochem Biophys Rep. 2025 Dec;44(NA). PMC12686630, F1
Pathway figure: Exosomal microRNAs linking female infertility and cardiovascular disease
